Thyroid Peroxidase Inhibition Leading to Reduced, Swimming Performance via Hypomyelination
Adverse outcome pathway 605, AOP-Wiki

Abstract:
This AOP describes the sequence of events leading from thyroid peroxidase (TPO) inhibition to a decrease in population growth rate in vertebrates via hypomyelination. The sequence of events in this AOP has been validated in zebrafish embryos (Choi, 2025). Mechanistically, TPO inhibition reduces thyroid hormone (TH) synthesis, lowering circulating thyroxine (T4) and triiodothyronine (T3). TH signaling plays a pivotal role in central nervous system (CNS) development, including neuronal differentiation, synaptogenesis, and oligodendrocyte-mediated myelination (Naffaa et al., 2021). Consistent with this, zebrafish exposed to the prototypical TPO inhibitor propylthiouracil (PTU) exhibited reduced circulating TH levels. This reduction downregulated myelination-related genes, leading to a reduced number of oligodendrocytes and impaired myelin sheath formation in the CNS. The consequent hypomyelination compromised axonal signal transmission, disrupted neural circuit function, and manifested as reduced swimming performance in larval assays (Choi, 2025). Such behavioral impairment is expected to compromise prey capture and predator avoidance, thereby increasing mortality and decreasing population growth rate. Thus, this AOP delineates the pathway by which reduced synthesis or activity of TH leads to hypomyelination and population-level impacts, and it complements existing thyroid-axis AOPs (e.g., deficits in swim-bladder inflation and altered visual function), broadening the network linking thyroid function to neurodevelopmental toxicity.

Events in order:
1. Molecular initiating event: Thyroperoxidase, Inhibition [molecular level]
2. Key event: Thyroid hormone synthesis, Decreased [cellular level]
3. Key event: Thyroxine (T4) in serum, Decreased [tissue level]
4. Key event: Decreased, Triiodothyronine (T3) [tissue level]
5. Key event: Impaired, oligodendrocyte maturation [cellular level]
6. Key event: Hypomyelination [tissue level]
7. Key event: Reduced, Swimming performance [individual level]
8. Adverse outcome: Increased Mortality [population level]
9. Adverse outcome: Decrease, Population growth rate [population level]

Life stages: Embryo (high)

Evidence for chemical initiation (Thyroperoxidase, Inhibition):
There is a wealth of information on the inhibition of TPO by drugs such as MMI and PTU, as well as environmental xenobiotics. In the landmark paper on TH system disruption by environmental chemicals, Brucker-Davis (1998) identified environmental chemicals that depressed TH synthesis by inhibiting TPO. Hurley (1998) listed TPO as a major target for thyroid tumor inducing pesticides. More recent work has tested over 1000 chemicals using a high-throughput screening assay (Paul-Friedman et al., 2016).

Regulatory relevance (Increased Mortality):
Increased mortality is one of the most common regulatory assessment endpoints, along with reduced growth and reduced reproduction.

Regulatory relevance (Decrease, Population growth rate):
Maintenance of sustainable fish and wildlife populations (i.e., adequate to ensure long-term delivery of valued ecosystem services) is a widely accepted regulatory goal upon which risk assessments and risk management decisions are based.

Known modulating factors:
Modulating Factor (MF) | Influence or Outcome | KER(s) involved
| |

References:
- Choi Y-S, Kim K-T, 2025. Establishing an Adverse Outcome Pathway from Thyroid Peroxidase Inhibition to Mortality via Impaired Myelination in Zebrafish. SETAC North America 46th Annual Meeting; Portland, OR, USA.
- Naffaa V, Laprévote O, Schang AL, 2021. Effects of endocrine disrupting chemicals on myelin development and diseases. Neurotoxicology 83, 51–68.